Fibrin formation

Organism: Homo sapiens
Source: Reactome R-HSA-9769733

This Reactome module describes the multi-step process of fibrin formation, which is initiated by the thrombin (FIIa)-catalyzed conversion of fibrinogen molecules to fibrin monomers (Ni F et al., 1989; Pechik I et al., 2006; Riedel T et al., 2011). Fibrin monomers rapidly and spontaneously associate into large multimers, which in turn elongate into protofibrils that later aggregate to form fibers, creating a three-dimensional network. This structural organization is essential for the mechanical properties of the clot (reviewed by Doolittle 1984; Litvinov RI & Weisel JW 2017; Feller T et al., 2022). The fibrin network is further stabilized by Ca2+ -dependent cross-linking of fibers, which is mediated by the thrombin-activated factor XIII (FXIIIa). Adhesion of integrin αIIbβ3, a platelet surface receptor, to the fibrin network contributes to platelet aggregation and stabilizes the forming clot (Litvinov RI et al., 2016; Höök P et al., 2017). The process of fibrin clot formation has been reviewed in detail (Medved L & Weisel JW 2009; Weisel JW & Litvinov RI 2017; Pieters M& Wolberg AS 2019; Butera D & Hogg PJ 2020; Murano G 2024).
Evidence (PubMed): 26867579, 2742826, 16533041, 34528378, 36760777, 21106983, 6383194, 27553509, 33122656, 31011700, 38000903, 29021578, 34203139, 28101869, 19036059

Parent pathway: Coagulation pathway

Steps in order:

Reaction 1: fibrinogen -> fibrin monomer + 2 fibrinopeptide A + 2 fibrinopeptide B
Fibrinogen -> fibrin monomer + 2 FGA(20-35) + 2 FGB(31-44)
Takes place in: extracellular region
Catalysed by: FIIa, serine-type endopeptidase activity (EC 3.4.21.-)
Inhibitors (-): Factor IIa inhibitors:IIa | Extracellular thrombin inactivating complexes
Fibrinogen is a hexameric glycoprotein composed of two α (FGA), two β (FGB), and two γ (FGG) polypeptide chains. Fibrinogen subunits are primarily produced and assembled in hepatocytes before being secreted into the bloodstream as a complete fibrinogen hexamer, which circulates in plasma at high concentrations (2- 4 g/l) (Tennent GA et al, 2007; reviewed by Redman CM & Xia H 2001; Lord ST 2007; Kattula S et al., 2017; Dobson DA et al., 2024). Fibrinogen subunits are held together by disulfide bonds to form an elongated structure with two outer D domains connected through a coiled-coil segment to the central E domain. The D domains are made of the C-terminal ends of β and γ chains, while the E domain is formed by the N-terminal regions of all six chains (Spraggon G et al., 1997; Yang Z et al., 2000; Mosesson MW 2005; Kollman JM et al., 2009; Medved L & Weisel JW 2009; Weisel JW & Litvinov RI 2017; Butera D & Hogg PJ 2020; Litvinov RI et al., 2021). During coagulation, thrombin (FIIa) cleaves the alpha and beta chains of fibrinogen at the E domain. This cleavage results in the release of fibrinopeptides A and B from the N-terminal regions of the α and β chains, respectively, leading to the formation of a soluble fibrin monomer (Ni et al. 1989; Pechik I et al., 2006; Riedel T et al., 2011). The cleavage unmasks four binding sites in the E domain allowing binding to the C-terminal region of the D domain from other fibrin monomers leading to formation of protofibrils (reviewed by Litvinov RI et al., 2021; Wolberg AS 2023).
This Reactome event shows thrombin-mediated proteolytic cleavage of fibrinogen to fibrin, releasing fibrinopeptides A and B.
Some direct oral anticoagulant (DOAC) drugs are potent, competitive direct thrombin inhibitors (DTIs). They reversibly and specifically bind both clot-bound and free thrombin (unlike warfarin or heparin), as well as inhibiting thrombin-induced platelet aggregation. These drugs can be synthetic organic compounds (dabigatran, argatroban) or recombinant peptides (lepirudin, bivalirudin, desirudin). Dabigatran (brand name Pradexa) is formulated as a lipophilic prodrug, dabigatran etexilate, to promote gastrointestinal absorption before it is metabolised to the active drug. The kidneys excrete the majority (80%) of unchanged drug (Stangier J et al. 2007). Argatroban is a synthetic inhibitor of thrombin derived from L-arginine, which has a relatively short period of binding only to thrombin’s active site (Hursting MJ et al. 1997). It is given intravenously and is metabolised in the liver. Because of its hepatic metabolism, it may be used in patients with renal dysfunction. Lepirudin (brand name Refludan) is a recombinant hirudin derived from yeast cells (Weitz JI et al. 1990). Hirudin is a naturally occurring anticoagulant produced by the salivary glands of medicinal leeches. Bivalirudin (brand name Angiomax, Angiox) is a synthetic analog of hirudin, with a shorter period of binding to thrombin (Gladwell TD 2002). Desirudin (brand name Iprivask) is another recombinant hirudin derivative that directly inhibits free and fibrin-bound thrombin (Graetz TJ et al. 2011). Melagatran is the active drug formed from the prodrug ximelagatran and is a competitive and rapid inhibitor of thrombin (Gustafsson D et al. 1998). DuP 714 is a potent and specific thrombin inhibitor (Chiu AT et al. 1991).
Where:
  Fibrinogen = complex of 2 FGA(20-866), 2 FGB(31-491), 2 FGG
  fibrin monomer = complex of 2 FGA, 2 FGB, 2 FGG
  FIIa = complex of 6 Ca2+, F2(364-622), F2(315-363)
  Factor IIa inhibitors:IIa = any of Factor IIa inhibitors (compounds):IIa, Factor IIa inhibitors (peptide):IIa
  Factor IIa inhibitors (compounds):IIa = complex of FIIa, Factor IIa inhibitors (compounds)
  Factor IIa inhibitors (compounds) = any of argatroban, dabigatran, melagatran, DUP-714
  argatroban = argatroban [Guide to Pharmacology:6385]
  dabigatran = dabigatran [Guide to Pharmacology:6380]
  melagatran = melagatran [Guide to Pharmacology:6382]
  DUP-714 = Dup-714 [Guide to Pharmacology:8760]
  Factor IIa inhibitors (peptide):IIa = complex of Factor IIa inhibitors (peptide), FIIa
  Factor IIa inhibitors (peptide) = any of bivalirudin (6470), desirudin (6458), lepirudin (6469)
  Extracellular thrombin inactivating complexes = any of activated thrombin (factor IIa):SERPIND1, thrombin:cleaved SERPINC1, SERPINA5:Activated protein C
  activated thrombin (factor IIa):SERPIND1 = complex of FIIa, SERPIND1
  thrombin:cleaved SERPINC1 = complex of FIIa, cleaved SERPINC1
  cleaved SERPINC1 = complex of SERPINC1(426-464), SERPINC1(33-425)
  SERPINA5:Activated protein C = complex of SERPINA5, Activated protein C
  Activated protein C = complex of 8xCbxE-3D-PROC(43-197), Ca2+, PROC(212-461)
  8xCbxE-3D-PROC(43-197): with L-gamma-carboxyglutamic acid at 71, L-gamma-carboxyglutamic acid at 68, L-gamma-carboxyglutamic acid at 67, L-gamma-carboxyglutamic acid at 62, L-gamma-carboxyglutamic acid at 61, L-gamma-carboxyglutamic acid at 58, L-gamma-carboxyglutamic acid at 56, L-gamma-carboxyglutamic acid at 49, (2S,3R)-3-hydroxyaspartic acid at 113
Evidence (PubMed): 19296670, 33252741, 9469622, 39216273, 11833835, 21932952, 2742826, 28228446, 16533041, 17414213, 9459334, 21106983, 11121023, 1930190, 17082318, 11460506, 16102057, 37625698, 33122656, 9333233, 19036059, 28101869, 2384594, 17506785
Follows, from another pathway: FII -> FIIa + FII activation peptide (FVa:FXa catalyst) (in Initiation of coagulation cascade)
Leads to: step 2

Reaction 2: n fibrin monomers -> fibrin multimer
3 fibrin monomer -> fibrin multimer
Takes place in: extracellular region
Thrombin-mediated proteolytic cleavage in the central E domain of fibrinogen results in the release of fibrinopeptides A and B from the N-terminal regions of the α and β chains of fibrinogen, respectively, leading to the formation of a soluble fibrin monomer (Ni et al. 1989; Pechik I et al., 2006; Riedel T et al., 2011). The cleavage unmasks four binding sites in the E domain of monomeric fibrin allowing binding to the C-terminal region of the D domain from other fibrin monomers (Everse SJ et al., 1998, 1999; Doolittle RF 2003; Litvinov RI et al., 2005, 2007). Fibrin monomers rapidly and spontaneously associate into large multimers, which elongate into protofibrils that later aggregate to form fibers, creating a three-dimensional network (Laudano AP and Doolittelle RF 1980; Huang L et al., 2014; Zhmurov A et al., 2016; Litvinov RI et al., 2018; Asquith NL et al., 2022; Pietsch K et al. 2023; reviewed by Litvinov RI et al., 2021). The structural organization is essential for the mechanical properties of the clot (Litvinov RI & Weisel JW 2017; Risman RA et al., 2024; reviewed by Feller T et al., 2022). The process of multimerization, and the range of multimer structures that can form in vivo and in vitro, have been studied in detail (Doolittle RF 1984, 2003; Huang L et al., 2014; Zhmurov A et al., 2018; Litvinov RI & Weisel JW 2017; Risman RA et al., 2024). Here, multimer size has arbitrarily been set to three fibrin monomers.
Where:
  fibrin multimer = complex of 3 fibrin monomer
Evidence (PubMed): 38397467, 15998829, 33252741, 10074346, 35561308, 12490209, 2742826, 25419972, 16533041, 34528378, 21106983, 6383194, 7356959, 29754827, 9628725, 36494086, 30087181, 16940416, 27692965
Leads to: step 6, step 5

Reaction 3: factor XIII -> factor XIII cleaved tetramer + 2 factor XIII A activation peptides
factor XIII -> factor XIII cleaved tetramer + 2 F13A1(1-37)
Takes place in: extracellular region
Catalysed by: FIIa, serine-type endopeptidase activity (EC 3.4.21.-)
Positive regulators: fibrin multimer
Inhibitors (-): Extracellular thrombin inactivating complexes | Factor IIa inhibitors:IIa | SERPINE2:GAG:activated thrombin (factor IIa) [plasma membrane]
Activated thrombin cleaves the A chains of factor XIII tetramers in a reaction stimulated by the presence of fibrin multimers (Lewis et al. 1985). The amino terminal portions of the A chains are released as activation peptides, which have no known function. The resulting factor XIII tetramer remains catalytically inactive.
Some direct oral anticoagulant (DOAC) drugs are potent, competitive direct thrombin inhibitors (DTIs). They reversibly and specifically bind both clot-bound and free thrombin (unlike warfarin or heparin), as well as inhibiting thrombin-induced platelet aggregation. These drugs can be synthetic organic compounds (dabigatran, argatroban) or recombinant peptides (lepirudin, bivalirudin, desirudin). Dabigatran (brand name Pradexa) is formulated as a lipophilic prodrug, dabigatran etexilate, to promote gastrointestinal absorption before it is metabolised to the active drug. The kidneys excrete the majority (80%) of unchanged drug (Stangier J et al. 2007). Argatroban is a synthetic inhibitor of thrombin derived from L-arginine, which has a relatively short period of binding only to thrombin’s active site (Hursting MJ et al. 1997). It is given intravenously and is metabolised in the liver. Because of its hepatic metabolism, it may be used in patients with renal dysfunction. Lepirudin (brand name Refludan) is a recombinant hirudin derived from yeast cells (Weitz JI et al. 1990). Hirudin is a naturally occurring anticoagulant produced by the salivary glands of medicinal leeches. Bivalirudin (brand name Angiomax, Angiox) is a synthetic analog of hirudin, with a shorter period of binding to thrombin (Gladwell TD 2002). Desirudin (brand name Iprivask) is another recombinant hirudin derivative that directly inhibits free and fibrin-bound thrombin (Graetz TJ et al. 2011). Melagatran is the active drug formed from the prodrug ximelagatran and is a competitive and rapid inhibitor of thrombin (Gustafsson D et al. 1998). DuP 714 is a potent and specific thrombin inhibitor (Chiu AT et al. 1991).
Where:
  factor XIII = complex of 2 F13B, 2 F13A1(1-731)
  factor XIII cleaved tetramer = complex of 2 F13B, 2 F13A1(38-731)
  SERPINE2:GAG:activated thrombin (factor IIa) = complex of activated thrombin (factor IIa), SERPINE2:GAG
  activated thrombin (factor IIa) = complex of 6 Ca2+, F2(364-622), F2(315-363)
  SERPINE2:GAG = complex of 2 SERPINE2, GAG
  GAG = glycosaminoglycan
Evidence (PubMed): 1930190, 9469622, 11833835, 2866798, 21932952, 2384594, 17506785, 9459334
Follows, from another pathway: FII -> FIIa + FII activation peptide (FVa:FXa catalyst) (in Initiation of coagulation cascade)
Leads to: step 4

Reaction 4: factor XIII cleaved tetramer + 2 Ca++ -> factor XIIIa + 2 factor XIII B chain
2 Ca2+ + factor XIII cleaved tetramer -> 2 F13B + factor XIIIa
Takes place in: extracellular region
Once the A chains of the Factor XIII tetramer have been cleaved by thrombin, the complex dissociates, and the resulting A chain dimer binds Ca++ (one per peptide monomer) to form activated factor XIII (factor XIIIa).
Where:
  factor XIIIa = complex of 2 Ca2+, 2 F13A1(38-731)
Evidence (PubMed): 2866798
Follows, from another pathway: Exocytosis of platelet dense granule content (in Platelet degranulation)
Leads to: step 7, step 5

Reaction 5: fibrin multimer -> fibrin multimer, crosslinked + NH4+
fibrin multimer -> fibrin multimer, crosslinked + NH4+
Takes place in: extracellular region
Catalysed by: factor XIIIa, protein-glutamine gamma-glutamyltransferase activity (EC 2.3.2.13)
Fibrin multimers are stabilized by the formation of multiple covalent crosslinks between the side chains of specific lysine and glutamine residues in fibrinogen alpha and gamma chains, catalyzed by factor XIIIa.
Evidence (PubMed): 27363989
Leads on, in another pathway, to: crosslinked fibrin multimer + tissue plasminogen activator (one-chain) -> crosslinked fibrin multimer:tissue plasminogen activator (one-chain) (in Dissolution of Fibrin Clot)

Reaction 6: Adhesion of integrin αIIbβ3 to fibrin network
fibrin multimer [extracellular region] + αIIbβ3 [plasma membrane] -> αIIbβ3:fibrin multimer [plasma membrane]
This Reactome event shows binding of the platelet glycoprotein IIb/IIIa complex (integrin αIIbβ3, GPIIb/IIIa, ITGA2B:ITGB3) to the fibrin multimer.
Inside-out signaling during platelet activation induces conformational changes in the integrin αIIbβ3 (ITGA2B:ITGB3), facilitating its transition from a low-affinity to a high-affinity state. This transition is essential for the effective binding of αIIbβ3 to ligands such as fibrinogen and fibrin (Dai A et al., 2015; reviewed in Janus-Bell E & Mangin PH 2023). Integrin αIIbβ3 interacts with ligands-containing Arg-Gly-Asp (RGD) or Ala--Gly-Asp (AGD) motifs in the presence of divalent metal ions (Springer TA et al., 2008; Coller BS 2015; Litvinov RI et al., 2016; Kononova O et al., 2017). The activation of αIIbβ3 not only promotes platelet aggregation but also influences the stability and architecture of the forming clot (Zhang Y et al., 2018; reviewed by Janus-Bell E & Mangin PH 2023). Upon clot formation, thrombin cleaves fibrinogen molecules, producing fibrin monomers, which then polymerize and form protofibrils. Fibrin in its polymeric form exhibits stronger and more stable interactions with αIIbβ3 than fibrinogen or fibrin monomers, with the stability order being fibrin polymer > fibrin monomer > fibrinogen (Litvinov RI et al., 2016; Höök P et al., 2017). Fibrinogen, a soluble plasma protein, binds to αIIbβ3 on the surface of activated platelets, contributing to platelet aggregation, while the stronger interaction of fibrin with αIIbβ3 stabilizes the thrombus (Savage B et al., 1992; Zafar H et al., 2017; Litvinov RI et al., 2016; Höök P et al., 2017). The interaction between fibrin and αIIbβ3 occurs through multiple binding sites within the β-propeller domain of αIIbβ3, distinct from those used by fibrinogen (Podolnikova NP et al., 2014). In addition, fibrin (and fibrinogen) and activated αIIbβ3 (ITGA2B:ITGB3) promote association of phosphatidylserine (PS)-bearing activated platelets with factor XIII (FXIII), a transglutaminase, which stabilizes the clot by cross-linking fibrin fibers (Mattheij NJA 2016; Kotova YN et al., 2019).
Where:
  αIIbβ3 = complex of ITGA2B(32-1039), ITGB3
  αIIbβ3:fibrin multimer = complex of fibrin multimer, ITGA2B(32-1039), ITGB3
Evidence (PubMed): 26867579, 18710925, 26149019, 29296957, 30934104, 26721892, 24338009, 28277676, 10605720, 36700400, 26391523, 29021578, 1597464, 29269394
Leads to: step 7

Reaction 7: αIIbβ3:fibrin multimer ->αIIbβ3:fibrin multimer, crosslinked + NH4+
αIIbβ3:fibrin multimer [plasma membrane] -> αIIbβ3:fibrin multimer, crosslinked [plasma membrane] + NH4+ [extracellular region]
Catalysed by: factor XIIIa [extracellular region], protein-glutamine gamma-glutamyltransferase activity (EC 2.3.2.13)
Upon clot formation, fibrin multimers bind activated αIIbβ3 (ITGA2B:ITGB3) on the surface of activated platelets. This interaction influences the stability and architecture of the forming clot (Savage B et al., 1992; Podolnikova NP et al., 2014; Zafar H et al., 2017; Litvinov RI et al., 2016; Höök P et al., 2017; Zhang Y et al., 2018; reviewed by Janus‑Bell E & Mangin PH 2023). Additionally, fibrin and activated αIIbβ3 (ITGA2B:ITGB3) promote association of phosphatidylserine (PS)‑bearing activated platelets with factor XIII (FXIII), a transglutaminase, which further stabilizes the clot by cross‑linking fibrin fibers between the side chains of specific lysine and glutamine residues in fibrinogen alpha and gamma chains (Mattheij NJA 2016; Kotova YN et al., 2019).
This Reactome event shows FXIIIa-mediated cross‑linking of fibrin fibers bound to αIIbβ3 (ITGA2B:ITGB3) on the platelet surface.
Where:
  αIIbβ3:fibrin multimer, crosslinked = complex of fibrin multimer, crosslinked, ITGA2B(32-1039), ITGB3
Evidence (PubMed): 26867579, 36700400, 29296957, 29021578, 30934104, 26721892, 24338009, 1597464, 29269394

Members (16): 6458, 6469, 6470, F13A1, F13B, F2, FGA, FGB, FGG, ITGA2B, ITGB3, PROC, SERPINA5, SERPINC1, SERPIND1, SERPINE2